Pathway: terpenoid biosynthesis
Organism: Saccharothrix espanaensis (strain ATCC 51144 / DSM 44229 / JCM 9112 / NBRC 15066 / NRRL 15764)

Class: Secondary metabolite biosynthesis

Member: (-)-beta-caryophyllene synthase ((2E,6E)-farnesyl diphosphate cyclizing), gene ptlA (BN6_54650), UniProt K0K750, EC 4.2.3.57
  (2E,6E)-farnesyl diphosphate = (-)-(E)-beta-caryophyllene + diphosphate [RHEA:28294] PMID:27829890
  Cofactors: Mg(2+)
  Evidence for the pathway: curator inference (PMID:27829890)
